Kinetic measurements of one enzymatic reaction
Bacillus subtilis: [acyl-carrier-protein] S-malonyltransferase (EC 2.3.1.39), mycA (Q9R9J1), fenF (Q9R9J2). Source: FenF: servicing the Mycosubtilin synthetase assembly line in trans (PMID 17330903).
  - forward direction; rate law Ping Pong Bi Bi; recombinant; pH 8.25; Km([Peptidyl-carrier protein]) 0.00084 ± 0.00012 M, kcat/Km([Peptidyl-carrier protein]) 1700 ± 30 M^-1 s^-1, concentration([Peptidyl-carrier protein]) 2e-05 to 0.00032 M, concentration(Malonyl-CoA) 2e-05 to 0.000167 M, concentration(unknown compound) 3e-08 M, kcat 1.4 ± 0.2 s^-1, kcat/Km(Malonyl-CoA) 4.7e+04 ± 7000 M^-1 s^-1, Km(Malonyl-CoA) 3.08e-05 ± 8e-06 M

Reaction: Malonyl-CoA + [Peptidyl-carrier protein] <-> Coenzyme A + Malonyl-[peptidyl-carrier protein] (SABIO-RK)